L-arginine degradation via AST pathway in Photobacterium profundum (strain SS9)

Class: Amino-acid degradation

Sub-pathway: L-glutamate and succinate from L-arginine
Step 2 of 5: N-succinylarginine dihydrolase, gene astB (PBPRB0591), UniProt Q6LJR6, EC 3.5.3.23
  N(2)-succinyl-L-arginine + 2 H2O + 2 H(+) = N(2)-succinyl-L-ornithine + 2 NH4(+) + CO2 [RHEA:19533]
  Function: Catalyzes the hydrolysis of N(2)-succinylarginine into N(2)-succinylornithine, ammonia and CO(2).
  Evidence for the pathway: by sequence model
Step 4 of 5: N-succinylglutamate 5-semialdehyde dehydrogenase, gene astD (PBPRA0291), UniProt Q6LVE5, EC 1.2.1.71
  N-succinyl-L-glutamate 5-semialdehyde + NAD(+) + H2O = N-succinyl-L-glutamate + NADH + 2 H(+) [RHEA:10812]
  Evidence for the pathway: by sequence model
